Fatty acid epoxides, such as 14,15-epoxyeicosatrienoic acid (14,15-EET), are metabolized by multiple pathways
Regulation of P450-derived epoxy fatty acids in cardiovascular diseases. Matthew L. Edin, et al. Redox Biochem Chem. 2025 Dec;14(NA). PMC13089904, F2

Fatty acid epoxides, such as 14,15-epoxyeicosatrienoic acid (14,15-EET), are metabolized by multiple pathways. EETs can undergo additional oxygenation by CYPs or cyclooxygenases (COXs), can be hydrolyzed to DHETs by soluble or microsomal epoxide hydrolase (sEH or mEH), or become esterified to the membrane phospholipids in an acyl-CoA dependent process. EETs can also undergo chain-shortening or elongation to epoxyhexadecadienoic acids (EHDs) or epoxydocosatrienoic acids (EDTs), respectively

Candidate Homo sapiens genes, from OCR of the figure and alias matching: EPHX2, EPHX1, PLA2G1B, PLA2G2A, PLA2G6, PLA2G3, PLA2G5, PLA2G7, PLA2G10, PLA2G12A, PLA2G12B, PLA2G2C, PLA2G2D, PLA2G2E, PLA2G2F, PLA2G4A, PLA2G4C, PLA2G4D
